EC 3.1.1.26: galactolipase (BRENDA) (part 1 of 2)
BRENDA pathways: lipid metabolism
KEGG pathways: Glycerolipid metabolism; Glycerophospholipid metabolism
MetaCyc pathways: phosphatidylcholine acyl editing; phospholipases

O'Sullivan, J.N.; Warwick, N.W.M.; Dalling, M.J. A galactolipase activity associated with the thylakoids of wheat leaves (Triticum aestivum L.) (1987), J. Plant Physiol., 131, 393-404.
Organisms: Triticum aestivum
Protein: L., wheat
Natural substrates and products: digalactosyldiacylglycerol + H2O -> ?; monogalactosyldiacylglycerol + H2O -> ?
Substrates and products: monogalactosyldiacylglycerol + H2O -> galactosylglycerol + fatty acid
Inhibitors (-): Digitonin (complete inhibition, concentration below critical micellar concentration); SDS (complete inhibition, concentration below critical micellar concentration); Triton X-100 (complete inhibition, concentration below critical micellar concentration); Trypsin (1000 units, pH 7.6, phosphate buffer at 24°C, completely inactivated); Zwittergent 3-19 (complete inhibition, concentration below critical micellar concentration)
Localisation: chloroplast (often shows slightly higher activity after freezing); thylakoid
Source tissue: leaf
Temperature optimum: 15 °C
Thermal stability: 30 °C (rapidly inactivated)
Stability: freezing and thawing do not damage the activity; Sonication inactivates
Storage: reduced activity after 3-4 h storage on ice, though improved stability in the presence of bovine serum albumin

Gemel, J.; Kaniuga, Z. Comparison of galactolipase activity and free fatty acid levels in chloroplasts of chill-sensitive and chill-resistant plants (1987), Eur. J. Biochem., 166, 229-233.
Organisms: Beta vulgaris, Brassica napus, Brassica oleracea, Capsicum annuum, Dahlia pinnata, Nicotiana tabacum, no activity in Glycine max, Phaseolus coccineus, Solanum habrochaites, Solanum peruvianum, Cucumis sativus, Lupinus angustifolius, Medicago sativa subsp. x varia, no activity in Brassica rapa, no activity in Cucumis melo, no activity in Cucurbita maxima, no activity in Cucurbita pepo, no activity in Hordeum vulgare, no activity in Passiflora edulis, no activity in Passiflora edulis Sims, no activity in Passiflora quadrangularis, no activity in Passiflora quadrangularis L., Pisum arvense, Pisum arvense L., Phaseolus vulgaris, Pisum sativum, Solanum lycopersicum, Spinacia oleracea, Vicia faba, Zea mays
Protein: L. cv. Goliat [Beta vulgaris]; L. napus, cv. Gorczanski, no activity in cvs. Jet Neuf and Start [Brassica napus]; L. convar. botyris cv. Elgon and cv. Wiedenska Biala, no activity in convar. capitata cv. Ditmarska Najwczesniejsza [Brassica oleracea]; L. cv. Wilanowska, cucumber [Cucumis sativus]; L. cvs. Afus, Aga and Remik [Lupinus angustifolius]; L. cv Verko, alfalfa [Medicago sativa subsp. x varia]; L. var. silvestris cv. Ludowy [no activity in Brassica rapa]; cv. Kubicki, melon [no activity in Cucumis melo]; cv. Bambino, pumpkin [no activity in Cucurbita maxima]; convar. giromontina cv. Ciemnozielona, squash [no activity in Cucurbita pepo]; L. var. Popiel [no activity in Hordeum vulgare]; Sims [no activity in Passiflora edulis, no activity in Passiflora edulis Sims]; L. [no activity in Passiflora quadrangularis, no activity in Passiflora quadrangularis L., Pisum arvense, Pisum arvense L.]; L. cv. Piekny Jas, chill-sensitive [Phaseolus vulgaris]; L., cv Rarytas, no activity in cv. Cud Kelvedonu, chill-resistant [Pisum sativum]; Mill cv. Norton, chill-sensitive [Solanum lycopersicum]; L. matador, chill resistant [Spinacia oleracea]; L. var. major Harz, chill-resistant, no activity var. minor [Vicia faba]; L. cv. Zlota Karlowa, chill-sensitive [Zea mays]
Natural substrates and products: digalactosyldiacylglycerol + H2O -> ? [Phaseolus vulgaris, Vicia faba, Beta vulgaris, Spinacia oleracea, Pisum sativum, Zea mays, Nicotiana tabacum, Brassica napus, Solanum lycopersicum, Cucumis sativus, Capsicum annuum, Brassica oleracea, Lupinus angustifolius, Pisum arvense, Solanum peruvianum, Medicago sativa subsp. x varia, Solanum habrochaites, Dahlia pinnata, Phaseolus coccineus, Pisum arvense L.]; monogalactosyldiacylglycerol + H2O -> ? [Phaseolus vulgaris, Vicia faba, Beta vulgaris, Spinacia oleracea, Pisum sativum, Zea mays, Nicotiana tabacum, Brassica napus, Solanum lycopersicum, Cucumis sativus, Capsicum annuum, Brassica oleracea, Lupinus angustifolius, Pisum arvense, Solanum peruvianum, Medicago sativa subsp. x varia, Solanum habrochaites, Dahlia pinnata, Phaseolus coccineus, Pisum arvense L.]
Substrates and products: digalactosyldiacylglycerol + H2O -> digalactosylglycerol + fatty acid [Phaseolus vulgaris, Vicia faba, Beta vulgaris, Spinacia oleracea, Pisum sativum, Zea mays, Nicotiana tabacum, Brassica napus, Solanum lycopersicum, Cucumis sativus, Capsicum annuum, Brassica oleracea, Lupinus angustifolius, Pisum arvense, Solanum peruvianum, Medicago sativa subsp. x varia, Solanum habrochaites, Dahlia pinnata, Phaseolus coccineus, Pisum arvense L.]; monogalactosyldiacylglycerol + H2O -> galactosylglycerol + fatty acid [Phaseolus vulgaris, Vicia faba, Beta vulgaris, Spinacia oleracea, Pisum sativum, Zea mays, Nicotiana tabacum, Brassica napus, Solanum lycopersicum, Cucumis sativus, Capsicum annuum, Brassica oleracea, Lupinus angustifolius, Pisum arvense, Solanum peruvianum, Medicago sativa subsp. x varia, Solanum habrochaites, Dahlia pinnata, Phaseolus coccineus, Pisum arvense L.]
Specific activity: 0.02 µmol/min/mg [Spinacia oleracea]; 0.07 µmol/min/mg [Beta vulgaris, Brassica napus, Brassica oleracea]; 0.13 µmol/min/mg [Pisum sativum, Pisum arvense]; 0.31 µmol/min/mg [Solanum peruvianum]; 0.32 µmol/min/mg [Medicago sativa subsp. x varia]; 0.64 µmol/min/mg [Capsicum annuum]; 0.67 µmol/min/mg [Pisum sativum, Zea mays]; 0.71-0.72 µmol/min/mg (cvs. Afus and Remik) [Lupinus angustifolius]; 0.82-0.98 µmol/min/mg [Solanum habrochaites]; 0.96 µmol/min/mg [Dahlia pinnata]; 1.14 µmol/min/mg [Solanum lycopersicum]; 1.2 µmol/min/mg [Nicotiana tabacum]; 1.25 µmol/min/mg (cv. Aga) [Lupinus angustifolius]; 1.26 µmol/min/mg [Vicia faba]; 1.32 µmol/min/mg [Phaseolus coccineus]
Localisation: chloroplast [Phaseolus vulgaris, Vicia faba, Beta vulgaris, Spinacia oleracea, Pisum sativum, Zea mays, Nicotiana tabacum, Brassica napus, Solanum lycopersicum, Cucumis sativus, Capsicum annuum, Brassica oleracea, Lupinus angustifolius, Pisum arvense, Solanum peruvianum, Medicago sativa subsp. x varia, Solanum habrochaites, Dahlia pinnata, Phaseolus coccineus]
Source tissue: leaf [Beta vulgaris, Nicotiana tabacum, Brassica napus, Capsicum annuum, Brassica oleracea, Lupinus angustifolius, Pisum arvense, Solanum peruvianum, Medicago sativa subsp. x varia, Solanum habrochaites, Dahlia pinnata, Phaseolus coccineus]; leaf (young) [Phaseolus vulgaris, Vicia faba, Spinacia oleracea, Pisum sativum, Zea mays, Solanum lycopersicum, Cucumis sativus]

Kaniuga, Z.; Gemel, J. Galactolipase activity and free fatty acid levels in chloroplasts (1984), FEBS Lett., 171, 55-58.
Organisms: Brassica oleracea, no activity in Lactuca sativa, Phaseolus vulgaris, Pisum arvense, Pisum sativum, Solanum lycopersicum, Spinacia oleracea, Zea mays, Vicia faba
Protein: var. Ditmarska, no activity [Brassica oleracea]; var. Amplus [no activity in Lactuca sativa]; var. Windsor [Vicia faba]
Natural substrates and products: digalactosyldiacylglycerol + H2O -> ? [Phaseolus vulgaris, Vicia faba, Spinacia oleracea, Pisum sativum, Zea mays, Solanum lycopersicum, Brassica oleracea, Pisum arvense]; monogalactosyldiacylglycerol + H2O -> ? [Phaseolus vulgaris, Vicia faba, Spinacia oleracea, Pisum sativum, Zea mays, Solanum lycopersicum, Brassica oleracea, Pisum arvense]
Substrates and products: digalactosyldiacylglycerol + H2O -> digalactosylglycerol + fatty acid [Phaseolus vulgaris, Vicia faba, Spinacia oleracea, Pisum sativum, Zea mays, Solanum lycopersicum, Brassica oleracea, Pisum arvense]; monogalactosyldiacylglycerol + H2O -> galactosylglycerol + fatty acid [Phaseolus vulgaris, Vicia faba, Spinacia oleracea, Pisum sativum, Zea mays, Solanum lycopersicum, Brassica oleracea, Pisum arvense]
Specific activity: 0.33 µmol/min/mg [Pisum arvense]; 0.67 µmol/min/mg [Pisum sativum, Zea mays]; 1.5 µmol/min/mg [Zea mays]; 2.33 µmol/min/mg [Phaseolus vulgaris]; 2.5 µmol/min/mg [Solanum lycopersicum]; 2.8 µmol/min/mg [Vicia faba]; 3 µmol/min/mg [Phaseolus vulgaris]
Localisation: chloroplast [Phaseolus vulgaris, Vicia faba, Spinacia oleracea, Pisum sativum, Zea mays, Solanum lycopersicum, Brassica oleracea, Pisum arvense]
Source tissue: leaf [Phaseolus vulgaris, Vicia faba, Spinacia oleracea, Pisum sativum, Zea mays, Solanum lycopersicum, Brassica oleracea, Pisum arvense]

Matsuda, H; Hirayama, O. Purification of a galactolipase from rice bran affinity chromatography on palmitoyled gauze (1979), Agric. Biol. Chem., 43, 463-469.
Organisms: Oryza sativa
Natural substrates and products: digalactosyldiacylglycerol + H2O -> ?; monogalactosyldiacylglycerol + H2O -> ?
Substrates and products: monogalactosyldiacylglycerol + H2O -> galactosylglycerol + fatty acid (best substrate); phosphatidylcholine + H2O -> ? (27% of the activity with monogalactosyldiacylglycerol); triacylglycerol + H2O -> ? (traces of the activity with monogalactosyldiacylglycerol)
Activators (+): sodium deoxycholate (stimulates the activity)
Inhibitors (-): Triton X-100 (complete inhibition)
Specific activity: 3.75 µmol/min/mg
Localisation: chloroplast
Source tissue: leaf; seed coat
Purification: 268fold

Matsuda, H.; Tanaka, G.; Morita, K.; Hirayama, O. Purification of a lipolytic acyl-hydrolase from Phaseolus vulgaris leaves by affinity chromatography on palmitolyated gauze and its properties (1979), Agric. Biol. Chem., 43, 563-570.
Organisms: Phaseolus vulgaris
Natural substrates and products: digalactosyldiacylglycerol + H2O -> ?; monogalactosyldiacylglycerol + H2O -> ?
Substrates and products: digalactosyldiacylglycerol + H2O -> digalactosylglycerol + fatty acid (39% of the activity with monogalactosyldiacylglycerol); digalactosylmonoacylglycerol + H2O -> digalactosylglycerol + fatty acid (49% of the activity with monogalactosyldiacylglycerol); lysophosphatidylcholine + H2O -> ? (89% of the activity with monogalactosyldiacylglycerol); lysophosphatidylethanolamine + H2O -> ? (32% of the activity with monogalactosyldiacylglycerol); lysophosphatidylglycerol + H2O -> ? (93% of the activity with monogalactosyldiacylglycerol); monogalactosyldiacylglycerol + H2O -> galactosylglycerol + fatty acid (best substrate); monogalactosylmonoacylglycerol + H2O -> monogalactosylglycerol + fatty acid (132% of the activity with monogalactosyldiacylglycerol); phosphatidic acid + H2O -> ? (7% of the activity with monogalactosyldiacylglycerol); phosphatidylcholine + H2O -> ? (31% of the activity with monogalactosyldiacylglycerol); phosphatidylethanolamine + H2O -> ? (11% of the activity with monogalactosyldiacylglycerol); phosphatidylglycerol + H2O -> ? (47% of the activity with monogalactosyldiacylglycerol); sulfoquinovosyldiaclglycerol + H2O -> ? (14% of the activity with monogalactosyldiacylglycerol); triacylglycerol + H2O -> ? (below 0.1% of the activity with monogalactosyldiacylglycerol)
Activators (+): EDTA (212% activity compared to assay without additives at 0.1 mM, 198% at 1 mM, 161% at 10 mM)
Inhibitors (-): CaCl2 (no inhibition at 0.1 and 1.0 mM, 48% inhibition at 10 mM); not inhibited by MgCl2 at 10 mM; NaCl (86% inhibition at 50 mM); SDS (0.1% complete inhibition)
KM: 0.24 mM for monogalactosyldiacylglycerol; 0.53 mM for phosphatidylcholine
Specific activity: 4.655 µmol/min/mg
Source tissue: leaf
Molecular weight: 90000 Da (SDS-PAGE, gel filtration)
Temperature optimum: 35 °C (monogalactosyldiaylglycerol and phosphatidylcholine as substrates)
Thermal stability: 65 °C (inactivated, pH 4 after 20 min, 80% of the activity retained by the same heating at pH 7.5)
Storage: -20°C, purified enzyme preparation, 3 months stable
Organic solvents: Acetone (88% inhibition at 10%); Ethanol (98% inhibition at 10%); ether (94% inhibition at 10%)
Purification: 227fold

Matsuda, H.; Hirayama, O. Enzymatic properties of a galactolipase from rice bran (1979), Agric. Biol. Chem., 43, 697-703.
Organisms: Oryza sativa
Natural substrates and products: digalactosyldiacylglycerol + H2O -> ?; monogalactosyldiacylglycerol + H2O -> ?
Substrates and products: digalactosyldiacylglycerol + H2O -> digalactosylglycerol + fatty acid (169% of the activity with monogalactosyldiacylglycerol); lysophosphatidylcholine + H2O -> ? (33% of the activity with monogalactosyldiacylglycerol); monogalactosyldiacylglycerol + H2O -> galactosylglycerol + fatty acid; monogalactosylmonoacylglycerol + H2O -> monogalactosylglycerol + fatty acid (111% of the activity with monogalactosyldiacylglycerol); phosphatidylcholine + H2O -> ? (27% of the activity with monogalactosyldiacylglycerol); phosphatidylethanolamine + H2O -> ? (traces of the activity with monogalactosyldiacylglacerol); triacylglycerol + H2O -> ? (traces of the activity with monogalactosyldiacylglycerol)
Metals and ions: CaCl2 (124% activity compared to assay without additives at 0.1 mM)
Inhibitors (-): 2-mercaptoethanol (traces of activity remain with 10 mM at pH 7.5); CaCl2 (79% inhibition at a concentration of 10 mM); cetyltrimethylammonium chloride (65% inhibition at 1 mM); cysteine (traces of activity remain with 100 mM at pH 7.5); diisopropylfluorophosphate (7% remaining activity with 1 mM at pH 7.5); EDTA (no inhibition at 1 mM, 78% inhibition at 10 mM); not affected by 0.3 mM p-chloromercuribenzoate, and 30 mM N-ethylmaleimide; SDS (0.1% complete inhibition); Triton X-100 (31% inhibition at 0.1%, 83% inhibition at 1%)
KM: 0.34 mM for monogalactosyldiacylglycerol
Source tissue: leaf
Molecular weight: 40000 Da (gel filtration)
pH optimum: 7.5 (Tris-HCl buffer)
pH range: 4-9 (pH 4: 25% of the maximal activity, pH 9: 50% of the maximal activity)
Temperature optimum: 35 °C
Temperature range: 45 °C (0°C: 50% of the maximal activity, 45°C: 40% of the maximal activity)
Thermal stability: 50 °C (incubation for 10 min at pH 7.5, 95% loss of activity, retains more thant 60% of its activity at pH 5.5)
Organic solvents: Acetone (complete inhibition at 1%); Ethanol (complete inhibition at 1%); ether (complete inhibition at 1%)

Matsuda, H.; Hirayama, O. Purification and properties of a lipolytic acyl-hydrolase from potato leaves (1979), Biochim. Biophys. Acta, 573, 155-165.
Organisms: Solanum tuberosum
Protein: L. cv. Benimaru
Natural substrates and products: digalactosyldiacylglycerol + H2O -> ?; monogalactosyldiacylglycerol + H2O -> ?
Substrates and products: 2,3-di-O-acyl-1-O-(beta-D-galactosyl)-D-glycerol + H2O -> ?; digalactosyldiacylglycerol + H2O -> digalactosylglycerol + fatty acid (44% of the activity with monogalactosyldiacylglycerol); digalactosylmonoacylglycerol + H2O -> digalactosylglycerol + fatty acid (146% of the activity with monogalactosyldiacylglycerol); lysophosphatidylcholine + H2O -> ? (26% of the activity with monogalactosyldiacylglycerol); lysophosphatidylethanolamine + H2O -> ? (6% of the activity with monogalactosyldiacylglycerol); lysophosphatidylglycerol + H2O -> ? (89% of the activity with monogalactosyldiacylglycerol); monogalactosyldiacylglycerol + H2O -> galactosylglycerol + fatty acid; monogalactosylmonoacylglycerol + H2O -> monogalactosylglycerol + fatty acid (394% of the activity with monogalactosyldiacylglycerol); phosphatidic acid + H2O -> ? (8% of the activity with monogalactosyldiacylglycerol); phosphatidylcholine + H2O -> ? (14% of the activity with monogalactosyldiacylglycerol); phosphatidylethanolamine + H2O -> ? (1% of the activity with monogalactosyldiacylglycerol); phosphatidylglycerol + H2O -> ? (77% of the activity with monogalactosyldiacylglycerol); sulfoquinovosyldiaclglycerol + H2O -> ? (43% of the activity with monogalactosyldiacylglycerol); triacylglycerol + H2O -> ? (below 0.1% of the activity with monogalactosyldiacylglycerol)
Activators (+): EDTA (113% activity at 0.1 mM, 140% activity at 10 mM)
Inhibitors (-): CaCl2 (no inhibition at 0.1 mM, 13% inhibition at 1 mM, 47% inhibition at 10 mM); MgCl2 (53% inhibition at 10 mM); NaCl (84% inhibition at 50 mM); SDS (0.1% complete inhibition)
KM: 0.26 mM for monogalactosyldiacylglycerol; 0.54 mM for phosphatidylcholine
Source tissue: leaf
Molecular weight: 110000 Da (SDS-PAGE, gel filtration)
pH optimum: 5.5 (monogalactosyldiacylglycerol as substrate, at 35°C, shift to pH 6.0 in the presence of Triton X-100); 6 (monogalactosyldiacylglycerol as substrate, at 35°C, shift from pH 5.5 in the presence of Triton X-100)
Temperature optimum: 30 °C (phosphatidylcholine as substrate); 35 °C (monogalactosyldiacylglycerol as substrate)
Thermal stability: 60 °C (completely inactivated after 10 min at pH 8.0, 70% of its activity retained at pH 5.5)
Organic solvents: Acetone (85% inhibition at 10%); Ethanol (98% inhibition at 10%); ether (96% inhibition at 10%)
Purification: 520fold
Names used: lipid acyl-hydrolase

Hirayama, O.; Matsuda, H.; Takeda, H.; Maenaka, K.; Takatsuka, H. Purification and properties of a lipid acyl-hydrolase from potato tubers (1975), Biochim. Biophys. Acta, 384, 127-137.
Organisms: Solanum tuberosum
Protein: L. cv. Benimaru
Natural substrates and products: digalactosyldiacylglycerol + H2O -> ?; monogalactosyldiacylglycerol + H2O -> ?
Substrates and products: acylsterylglucoside + H2O -> ? (500% of the activity with monogalactosyldiacylglycerol); digalactosyldiacylglycerol + H2O -> digalactosylglycerol + fatty acid (62% of the activity with monogalactosyldiacylglycerol); digalactosylmonoacylglycerol + H2O -> digalactosylglycerol + fatty acid (26% of the activity with monogalactosyldiacylglycerol); lysophosphatidylcholine + H2O -> ? (304% of the activity with monogalactosyldiacylglycerol); lysophosphatidylethanolamine + H2O -> ? (71% of the activity with monogalactosyldiacylglycerol); lysophosphatidylglycerol + H2O -> ? (20% of the activity with monogalactosyldiacylglycerol); monogalactosyldiacylglycerol + H2O -> galactosylglycerol + fatty acid; monogalactosylmonoacylglycerol + H2O -> monogalactosylglycerol + fatty acid (68% of the activity with monogalactosyldiacylglycerol); phosphatidic acid + H2O -> ? (16% of the activity with monogalactosyldiacylglycerol); phosphatidylcholine + H2O -> ? (equal activity compared to monogalactosyldiacylglycerol); phosphatidylethanolamine + H2O -> ? (33% of the activity with monogalactosyldiacylglycerol); phosphatidylglycerol + H2O -> ? (151% of the activity with monogalactosyldiacylglycerol); phosphatidylinositol + H2O -> ? (36% of the activity with monogalactosyldiacylglycerol); sulfoquinovosyldiaclglycerol + H2O -> ? (52% of the activity with monogalactosyldiacylglycerol)
Inhibitors (-): 2,4,6-trifluoro-1,3,5-triazine (16% inhibition at 7 mM, 93% inhibition at 74 mM, 98% inhibition at 741 mM); diisopropylfluorophosphate (complete inhibition at 30 mM and 60 mM); not affected by dimethyl(2-hydroxy-5-nitrobenzyl)-sulfonium bromide, N-bromosuccinimide, p-chloromercuribenzoate; N-Acetylimidazole (30% inhibition at 30fold mol per mol of enzyme, 48% inhibition at 465fold mol per mol of enzyme, complete inhibition at 180000fold mol per mol of enzyme); N-ethylmaleimide (20% inhibition at 30 mM, 39% inhibition at 60 mM)
KM: 0.38 mM for monogalactosyldiacylglycerol; 1.7 mM for phosphatidylcholine
Source tissue: tuber
Molecular weight: 70000 Da (gel filtration)
pH optimum: 5 (monogalactosyldiacylglycerol as substrate, in citrate buffer); 8.5 (phosphatidylcholine as substrate, in Tris-HCl buffer)
Names used: lipid acyl-hydrolase

Sastry, P.S.; Kates, M. Monogalactosyl and digalactosyl diglyceride acyl hydrolase (1969), Methods Enzymol., 14, 204-208.
Organisms: Phaseolus coccineus
Natural substrates and products: digalactosyldiacylglycerol + H2O -> ?; monogalactosyldiacylglycerol + H2O -> ?
Substrates and products: digalactosyldiacylglycerol + H2O -> digalactosylglycerol + fatty acid; digalactosyldilinolenin + H2O -> digalactosylglycerol + linolenic acid; monogalactosyldiacylglycerol + H2O -> galactosylglycerol + fatty acid; monogalactosyldilinolenin + H2O -> monogalactosylglycerol + linolenic acid
Metals and ions: no requirement for Ca2+
KM: 1.5 mM for monogalactosyldilinolenin; 7.8 mM for digalactosyldilinolenin
Organic solvents: no effect with ethyl ether, methanol, and chloroform

Bajwa, S.S.; Sastry, P.S. Degradation of monogalactosyl diglyceride and digalactosyl diglyceride by sheep pancreatic enzymes (1974), Biochem. J., 144, 177-187.
Organisms: Cavia porcellus, Ovis aries, Rattus norvegicus
Natural substrates and products: digalactosyldiacylglycerol + H2O -> ? [Cavia porcellus, Rattus norvegicus, Ovis aries]; monogalactosyldiacylglycerol + H2O -> ? [Cavia porcellus, Rattus norvegicus, Ovis aries]
Substrates and products: digalactosyldiacylglycerol + H2O -> digalactosylglycerol + fatty acid [Cavia porcellus, Rattus norvegicus, Ovis aries]; monogalactosyldiacylglycerol + H2O -> galactosylglycerol + fatty acid [Cavia porcellus, Rattus norvegicus, Ovis aries]
Source tissue: intestine [Cavia porcellus, Rattus norvegicus, Ovis aries]; pancreas [Cavia porcellus, Rattus norvegicus, Ovis aries]
pH optimum: 7.2 (with both monogalactosyldiacylglycerol and digalactosyldiacylglycerol as substrates, Tris-maleate buffer in the presence of 1.5 mM) [Ovis aries]
pH range: 5-8 (pH 5: about 10% of the maximal activity, pH 8: about 50% of the maximal activity) [Ovis aries]

Helmsing, P.J. Purification and properties of galactolipase (1969), Biochim. Biophys. Acta, 178, 519-533.
Organisms: Phaseolus coccineus
Natural substrates and products: digalactosyldiacylglycerol + H2O -> ?; monogalactosyldiacylglycerol + H2O -> ?
Substrates and products: digalactosyldiacylglycerol + H2O -> digalactosylglycerol + fatty acid; monogalactosyldiacylglycerol + H2O -> galactosylglycerol + fatty acid
Metals and ions: Sodium dithionite (highest activity between 4-7 mM, above decrease of activation)
Inhibitors (-): 2-mercaptoethanol (45% inhibition between 2-10 mM); cysteine (50% inhibition between 2-10 mM); dithioerythritol (13% inhibition with 13 mM); glutathione (reduced, 48% inhibition 5-10 mM)
Ki: 2-10 mM for cysteine
KM: 0.31 mM for digalactosyldiacylglycerol; 0.65 mM for monogalactosyldiacylglycerol
Molecular weight: 110000 Da (gel filtration)
Thermal stability: 60 °C (70-75% of the activity left after 10 min, monogalacatosyldiacylglycerol as substrate, 16% of the activity left after 10 min with digalactosyldiacylglycerol as substrate)
Storage: 4°C, (NH4)2SO4-precipitation at pH-optimum, after 4 weeks 53.6% of the original activity left

Helmsing, P.J. Hydrolysis of galactolipids by enzymes in spinach leaves (1967), Biochim. Biophys. Acta, 144, 470-472.
Organisms: Spinacia oleracea
Natural substrates and products: digalactosyldiacylglycerol + H2O -> ?; monogalactosyldiacylglycerol + H2O -> ?
Substrates and products: digalactosyldiacylglycerol + H2O -> digalactosylglycerol + fatty acid; monogalactosyldiacylglycerol + H2O -> galactosylglycerol + fatty acid
Source tissue: leaf
pH optimum: 5.9 (digalactosyldiacylglycerol as substrate); 7.5 (monogalactosyldiacylglycerol as substrate)

Sahsah, Y.; Thi, A.T.P.; Roy-Macauley, H.; D'Arcy-Lameta, A.; Repellin, A.; Zuily-Fodil, Y. Purification and characterization of a soluble lipolytic acylhydrolase from cowpea (Vigna unguiculata L.) leaves (1994), Biochim. Biophys. Acta, 1215, 66-73.
Organisms: Vigna unguiculata
Natural substrates and products: digalactosyldiacylglycerol + H2O -> ?; monogalactosyldiacylglycerol + H2O -> ?
Substrates and products: digalactosyldiacylglycerol + H2O -> digalactosylglycerol + fatty acid (fatty acid with chain lengths of C16:0, C16:1, C18:1, C18:2, C18:3, the polyunsaturated substrates are preferentially hydrolyzed); lysophosphatidylcholine + H2O -> ?; monogalactosyldiacylglycerol + H2O -> galactosylglycerol + fatty acid (substrates with chain lengths of C16:0, C16:1, C18:1, C18:2, C18:3, the polyunsaturated substrates are preferentially hydrolyzed); phosphatidylcholine + H2O -> ? (fatty acid with chain lengths of C16:0, C16:1, C18:1, C18:2, C18:3, the polyunsaturated substrates are preferentially hydrolyzed); phosphatidylglycerol + H2O -> ? (fatty acid with chain lengths of C16:0, C16:1, C18:1, C18:2, C18:3, the polyunsaturated substrates are preferentially hydrolyzed)
Metals and ions: CaCl2 (increase of activity with 50-500 mM); no effect of 1 mM and 5 mM Ca2+
KM: 0.119 mM for monogalactosyldiacylglycerol
Specific activity: 0.00021 µmol/min/mg; 0.00059 µmol/min/mg; 0.00066 µmol/min/mg; 0.0117 µmol/min/mg
Subunits: dimer (2 * 40000, SDS-PAGE)
Molecular weight: 40000 Da (2 * 40000, SDS-PAGE); 80000 Da (gel filtration)
pH optimum: 5
Temperature optimum: 50 °C (maximally active after 10 min incubation)
Purification: 263fold

Kaniuga, Z.; Saczynska, V.; Miskiewicz, E.; Garstka, M. Degradation of leaf polar lipids during chilling and post-chilling rewarming of Zea mays genotypes reflects differences in their response to chilling stress. The role of galactolipase (1999), Acta Physiol. Plant., 21, 45-56.
Organisms: Zea mays
Natural substrates and products: digalactosyldiacylglycerol + H2O -> ?; monogalactosyldiacylglycerol + H2O -> ? (extent of polar lipids breakdown in chill-sensitive and chill-tolerant inbreeds during chilling and post-chilling rewarming is correlated with galactolipase activity in chloroplast)
Substrates and products: digalactosyldiacylglycerol + H2O -> digalactosylglycerol + fatty acid; digalactosylmonoacylglycerol + H2O -> digalactosylglycerol + fatty acid; monogalactosyldiacylglycerol + H2O -> galactosylglycerol + fatty acid; phosphatidylglycerol + H2O -> ?; sulfoquinovosyldiaclglycerol + H2O -> ?
Localisation: chloroplast
Names used: LAH

Kaniuga, Z.; Saczynska, V.; Miskiewicz, E. Galactolipase activity but not the level of high-melting-point phosphatidylglycerol is related to chilling tolerance in differentially sensitive Zea mays inbred lines (1998), Plant Cell Rep., 17, 897-901.
Organisms: Zea mays
Protein: different cell lines
Substrates and products: digalactosyldiacylglycerol + H2O -> digalactosylglycerol + fatty acid; monogalactosyldiacylglycerol + H2O -> galactosylglycerol + fatty acid; phosphatidylglycerol + H2O -> ? (fatty acid with chain lengths of C16:0, C16:1, C18:1, C18:2, C18:3); sulfoquinovosyldiaclglycerol + H2O -> ?
Localisation: chloroplast (in aged chloroplasts of chilling-sensitive lines, enzyme activity was higher than in aged chloroplasts of chilling-tolerant lines)
pH optimum: 5.5-6 (in chilling-senstive lines); 7 (in chilling-tolerant lines)
Names used: LAH

Matos, A.R.; D'Arcy-Lameta, A.; Franca, M.; Zuily-Fodil, Y.; Pham-Thi, A.T. A patatin-like protein with galactolipase activity is induced by drought stress in Vigna unguiculata leaves (2000), Biochem. Soc. Trans., 28, 779-781.
Organisms: Vigna unguiculata
Protein: Q9AQT8
Substrates and products: digalactosyldiacylglycerol + H2O -> digalactosylglycerol + fatty acid; monogalactosyldiacylglycerol + H2O -> galactosylglycerol + fatty acid; sulfoquinovosyldiaclglycerol + H2O -> ?
Source tissue: leaf
pH optimum: 7 (assay at)
Temperature optimum: 30 °C (assay at)
Names used: Vupat1

Terasaki, M.; Itabashi, Y. Glycerolipid acyl hydrolase activity in the brown alga Cladosiphon okamuranus Tokida (2003), Biosci. Biotechnol. Biochem., 67, 1986-1989.
Organisms: Cladosiphon okamuranus
Substrates and products: digalactosyldiacylglycerol + H2O -> digalactosylglycerol + fatty acid (hydrolyzes both the saturated and unsaturated acyl groups); monogalactosyldiacylglycerol + H2O -> galactosylglycerol + fatty acid (best substrate, hydrolyzes both the saturated and unsaturated acyl groups); phosphatidylcholine + H2O -> ?

Matos, A.R.; d'Arcy-Lameta, A.; Franca, M.; Petres, S.; Edelman, L.; Kader, J.C.; Zuily-Fodil, Y.; Pham-Thi, A.T. A novel patatin-like gene stimulated by drought stress encodes a galactolipid acyl hydrolase (2001), FEBS Lett., 491, 188-192.
Organisms: Vigna unguiculata
Protein: Q9AQT8 (cowpea)
Substrates and products: digalactosyldiacylglycerol + H2O -> digalactosylglycerol + fatty acid; monogalactosyldiacylglycerol + H2O -> galactosylglycerol + fatty acid; displays preferentially galactolipid acyl hydrolase activity, phospholipids are very slowly hydrolysed and triacylglycerols are not deacylated; sulfoquinovosyldiaclglycerol + H2O -> ?
Source tissue: leaf
Molecular weight: 43000 Da (SDS-PAGE); 43480 Da (calculated from amino acid sequence)
pH optimum: 7
pI: 8.55 (calculated from amino acid sequence)
Cloning: expressed in baculovirus system

Kim, M.J.; Oh, J.M.; Cheon, S.H.; Cheong, T.K.; Lee, S.H.; Choi, E.O.; Lee, H.G.; Park, C.S.; Park, K.H. Thermal inactivation kinetics and application of phospho- and galactolipid-degrading enzymes for evaluation of quality changes in frozen vegetables (2001), J. Agric. Food Chem., 49, 2241-2248.
Organisms: Daucus carota, Spinacia oleracea
Substrates and products: digalactosyldiacylglycerol + H2O -> digalactosylglycerol + fatty acid [Spinacia oleracea, Daucus carota]
Thermal stability: 55 °C (almost no loss of activity after 30 min) [Daucus carota]; 70 °C (only little loss of activity after 30 min) [Spinacia oleracea]; 80 °C (complete loss of activity after 30 min) [Spinacia oleracea]

Sias, B.; Ferrato, F.; Grandval, P.; Lafont, D.; Boullanger, P.; De Caro, A.; Leboeuf, B.; Verger, R.; Carriere, F. Human pancreatic lipase-related protein 2 is a galactolipase (2004), Biochemistry, 43, 10138-10148.
Organisms: Homo sapiens
Protein: recombinant
Substrates and products: 1,2-di-O-dodecanoyl-3-O-beta-D-galactopyranosyl-sn-glycerol + H2O -> ?; the enzyme displays a very low level of activity on phospholipid micelles and monomolecular films. Its activity on monogalactosyldiglyceride monomolecular film is much higher
Source tissue: pancreas
Cloning: expression in Pichia pastoris or insect cells
Names used: HPLRP2; lipase-related protein 2

De Caro, J.; Sias, B.; Grandval, P.; Ferrato, F.; Halimi, H.; Carriere, F.; De Caro, A. Characterization of pancreatic lipase-related protein 2 isolated from human pancreatic juice (2004), Biochim. Biophys. Acta, 1701, 89-99.
Organisms: Homo sapiens
Natural substrates and products: the main physiological function of the enzyme is the hydrolysis of galactolipids, which are the main lipids present in vegetable food
Substrates and products: tributyrin + H2O -> ?; trioctanoin + H2O -> ?; triolein + H2O -> ?
Source tissue: pancreas
Subunits: x * 50000, SDS-PAGE
Molecular weight: 50000 Da (x * 50000, SDS-PAGE)
Names used: HPLRP2; lipase-related protein 2

Lafont, D.; Carriere, F.; Ferrato, F.; Boullanger, P. Syntheses of an a-D-Gal-(1->6)-b-D-Gal diglyceride,as lipase substrate (2006), Carbohydr. Res., 341, 695-704.
Organisms: Cavia porcellus
Substrates and products: 1,2-diacyl-3-(6-O-alpha-D-Gal-beta-D-Gal)glycerol + H2O -> 2,3-dihydroxypropyl 6-O-alpha-D-galactopyranosyl-beta-D-galactopyranoside + 2 fatty acid; 1,2-dicaprine + H2O -> ?; 1,2-didodecanoyl phosphatidylglycerol + 2 H2O -> 2 dodecanoate + sn-glycerol 3-phosphate; 3-O-beta-D-galactopyranosyl-1,2-di-O-dodecanoyl-sn-glycerol + fatty acid + H2O -> 2,3-dihydroxypropyl-beta-D-galactopyranoside + dodecanoate
Source tissue: pancreas
Names used: GPLRP2 galactolipase; pancreatic lipase-related protein 2